Reaction: limonene-1,2-epoxide hydrolase
KEGG reaction R09387

[Equation]
(4S)-Limonene-1,2-epoxide + H2O <=> (1R,2R,4S)-Limonene-1,2-diol

[Compounds]
  H2O (C00001, H2O)
  (4S)-Limonene-1,2-epoxide (C19081, C10H16O)
  (1R,2R,4S)-Limonene-1,2-diol (C19082, C10H18O2)

[Substrate-product pairs]
  (4S)-Limonene-1,2-epoxide / (1R,2R,4S)-Limonene-1,2-diol (RC02519)

[Pathways]
  Limonene degradation (map00903)
  Microbial metabolism in diverse environments (map01120)

[Enzymes]
  limonene-1,2-epoxide hydrolase (EC 3.3.2.8)

[Orthologs]
  limonene-1,2-epoxide hydrolase (K10533)
